Regulon: licT regulon
Species: Bacillus subtilis subsp. subtilis str. 168
Database: Abasy Atlas
Regulator gene: BSU39080, transcriptional antiterminator (BglG family)

Activated targets (4):
- bglP (BSU39270), PTS system beta-glucoside-specific EIIBCA component: weak evidence
- bglS (BSU39070), beta-glucanase: weak evidence
- yxiE (BSU39250), universal stress protein YxiE: weak evidence
- bglH (BSU39260), aryl-phospho-beta-d-glucosidase BglH: weak evidence
